Organism: Acaryochloris marina (strain MBIC 11017)

Sub-pathway: (R)-pantoate from 3-methyl-2-oxobutanoate
Step 1 of 2: 3-methyl-2-oxobutanoate hydroxymethyltransferase, gene panB (AM1_2048), UniProt B0BYP7, EC 2.1.2.11
  (6R)-5,10-methylene-5,6,7,8-tetrahydrofolate + 3-methyl-2-oxobutanoate + H2O = 2-dehydropantoate + (6S)-5,6,7,8-tetrahydrofolate [RHEA:11824]
  Cofactors: Mg(2+)
  Location: Cytoplasm
  Evidence for the pathway: by sequence model

Sub-pathway: beta-alanine from L-aspartate
Step 1 of 1: Aspartate 1-decarboxylase, gene panD (AM1_2358), UniProt B0C321, EC 4.1.1.11
  L-aspartate + H(+) = beta-alanine + CO2 [RHEA:19497]
  Cofactors: pyruvate
  Location: Cytoplasm
  Evidence for the pathway: by sequence model

Sub-pathway: (R)-pantothenate from (R)-pantoate and beta-alanine
Step 1 of 1: Bifunctional pantoate ligase/cytidylate kinase, gene panC/cmk (AM1_2620), UniProt B0C6S1, EC 6.3.2.1, 2.7.4.25
  (R)-pantoate + beta-alanine + ATP = (R)-pantothenate + AMP + diphosphate + H(+) [RHEA:10912]
  CMP + ATP = CDP + ADP [RHEA:11600]
  dCMP + ATP = dCDP + ADP [RHEA:25094]
  Location: Cytoplasm
  Evidence for the pathway: by sequence model

Pathway: (R)-pantothenate biosynthesis (cofactor biosynthesis) in Acaryochloris marina (strain MBIC 11017).
